1,1-diethyl-2-hydroxy-2-nitrosohydrazine
Rattus norvegicus, Comparative Toxicogenomics Database, MeSH C084012

Effects on cell and tissue processes:
- 1,1-diethyl-2-hydroxy-2-nitrosohydrazine results in increased negative regulation of vasoconstriction, in Lung, Arteries (PMID 26780163)
- chromium mesoporphyrin inhibits the reaction [Particulate Matter inhibits the reaction [1,1-diethyl-2-hydroxy-2-nitrosohydrazine results in increased negative regulation of vasoconstriction]], in Lung, Arteries (PMID 26780163)
- cobaltiprotoporphyrin inhibits the reaction [1,1-diethyl-2-hydroxy-2-nitrosohydrazine results in increased negative regulation of vasoconstriction], in Lung, Arteries (PMID 26780163)
- Particulate Matter inhibits the reaction [1,1-diethyl-2-hydroxy-2-nitrosohydrazine results in increased negative regulation of vasoconstriction], in Lung, Arteries (PMID 26780163)
